Category: Small GTPase superfamily, Arf
Organism: Homo sapiens
Source: UniProt family, family

Members (28):
- ARF1, ARF3, ARF4, ARF5, ARF6, ARFRP1, ARL1, ARL10, ARL11, ARL13A, ARL13B, ARL14, ARL15, ARL16, ARL17A, ARL2, ARL3, ARL4A, ARL4C, ARL4D, ARL5A, ARL5B, ARL5C, ARL6, ARL8A, ARL8B, ARL9, TRIM23